Text mining of the figure suggests these Homo sapiens genes: EGF, EGFR, IL6, STAT3, IL6R

Caption: Overview of STAT3 activation. Receptor tyrosine kinases such as EGFR and VEGFR have intrinsic kinase abilities and can directly phosphorylate STAT3 following ligand binding. Receptor independent tyrosine kinases such as c-SRC can also phosphorylate JAK. For receptors that lack intrinsic tyrosine kinase activity, such as the IL6R/GP130 complex, STAT3 activation is initiated upon ligand-receptor interactions (1). Activated JAKs phosphorylate the cytoplasmic tail of the receptor subunit, which serves as a docking site for STAT3 (2). STAT3 is then phosphorylated by JAK, dissociates from the receptor, and forms homodimers that translocate into the nucleus to mediate gene transcription by binding to the TTC(n)3GAA promoter sequence (3). In the alternative trans-signaling pathway, IL6 binds to a soluble IL6 receptor, which then associates with GP130 to initiate downstream STAT3 signaling as per the classical pathway. Figure created in Biorender.
Paper: Multicellular Effects of STAT3 in Non-small Cell Lung Cancer: Mechanistic Insights and Therapeutic Opportunities. Sagun Parakh, et al. Cancers (Basel). 2021 Dec;13(24):6228. PMC8699548, F2
Pathway figure: Multicellular Effects of STAT3 in Non-small Cell Lung Cancer: Mechanistic Insights and Therapeutic Opportunities
